Organism: Mus musculus

Receptors in cell-cell communication lists:
1. Fzd1 (Frizzled-1): listed by OmniPath ligrecextra; stimulation
2. Fzd10 (Frizzled-10): listed by OmniPath ligrecextra; stimulation
3. Fzd2 (Frizzled-2): listed by OmniPath ligrecextra; stimulation
4. Fzd3 (Frizzled-3): listed by OmniPath ligrecextra; stimulation
5. Fzd4 (Frizzled-4): listed by OmniPath ligrecextra; stimulation
6. Fzd5 (Frizzled-5): listed by OmniPath ligrecextra; stimulation
7. Fzd6 (Frizzled-6): listed by OmniPath ligrecextra; stimulation
8. Fzd7 (Frizzled-7): listed by OmniPath ligrecextra; stimulation
9. Fzd8 (Frizzled-8): listed by OmniPath ligrecextra; stimulation
10. Fzd9 (Frizzled-9): listed by OmniPath ligrecextra; stimulation

Ligand: Ror1
Protein name: Inactive tyrosine-protein kinase transmembrane receptor ROR1